MNXR153676: D-glucose-1-phosphate phosphohydrolase

Reaction: D-glucose + phosphate = alpha-D-glucose 1-phosphate + H2O
Mass and charge balanced.
Compounds:
- D-glucose (MNXM1364061; chebi:4167), C6H12O6, charge 0, SMILES OC[C@H]1OC(O)[C@H](O)[C@@H](O)[C@@H]1O
- phosphate (MNXM9; chebi:43474), HO4P, charge -2, SMILES [H]OP(=O)([O-])[O-]
- alpha-D-glucose 1-phosphate (MNXM1364214; chebi:58601), C6H11O9P, charge -2, SMILES O=P([O-])([O-])O[C@H]1O[C@H](CO)[C@@H](O)[C@H](O)[C@H]1O
- H2O (WATER; mnx:WATER), H2O, charge 0, SMILES [H]O[H]
EC numbers: 3.1.3.10 (glucose-1-phosphatase)

The same reaction in each source database:
- KEGG R00304 (D-glucose-1-phosphate phosphohydrolase): D-Glucose 1-phosphate + H2O <=> D-Glucose + Orthophosphate
- MetaCyc GLUCOSE-1-PHOSPHAT-RXN: H2O + alpha-D-glucopyranose 1-phosphate => phosphate + D-glucopyranose
- Rhea 19933: alpha-D-glucose 1-phosphate + H2O = D-glucose + phosphate
- ModelSEED rxn00221 (D-Glucose-1-phosphate phosphohydrolase; Glucose-1-phosphatase; R00304): H2O + Glucose-1-phosphate = Phosphate + D-Glucose
- ModelSEED rxn29957 (Glucose-1-phosphatase; D-Glucose-1-phosphate phosphohydrolase; G1PPpp): H2O + Glucose-1-phosphate = Phosphate + D-Glucose
